RHEA:40579: 1-O-(1Z)-hexadecenyl-2 (5Z,8Z,11Z,14Z)-eicosatetraenoyl-sn-glycero-3-phosphocholine + H2O = 1-(1Z-hexadecenyl)-sn-glycero-3-phosphocholine + (5Z,8Z,11Z,14Z)-eicosatetraenoate + H(+)

Left side:
- 1-O-(1Z)-hexadecenyl-2 (5Z,8Z,11Z,14Z)-eicosatetraenoyl-sn-glycero-3-phosphocholine [1-(1Z)-hexadecenyl-2-arachidonoyl-sn-glycero-3-phosphocholine]: CHEBI:77292; formula C44H80NO7P, charge 0; SMILES CCCCC/C=C\C/C=C\C/C=C\C/C=C\CCCC(=O)O[C@H](CO/C=C\CCCCCCCCCCCCCC)COP(=O)([O-])OCC[N+](C)(C)C
- H2O [water]: CHEBI:15377; formula H2O, charge 0; SMILES O
Right side:
- 1-(1Z-hexadecenyl)-sn-glycero-3-phosphocholine: CHEBI:73850; formula C24H50NO6P, charge 0; SMILES CCCCCCCCCCCCCC/C=C\OC[C@@H](O)COP(=O)([O-])OCC[N+](C)(C)C
- (5Z,8Z,11Z,14Z)-eicosatetraenoate [arachidonate]: CHEBI:32395; formula C20H31O2, charge -1; SMILES CCCCC/C=C\C/C=C\C/C=C\C/C=C\CCCC(=O)[O-]
- H(+) [hydron]: CHEBI:15378; formula H, charge 1; SMILES [H+]
Reaction SMILES (left to right): CCCCC/C=C\C/C=C\C/C=C\C/C=C\CCCC(=O)O[C@H](CO/C=C\CCCCCCCCCCCCCC)COP(=O)([O-])OCC[N+](C)(C)C.[H]O[H]>>CCCCCCCCCCCCCC/C=C\OC[C@@H](O)COP(=O)([O-])OCC[N+](C)(C)C.CCCCC/C=C\C/C=C\C/C=C\C/C=C\CCCC(=O)[O-].[H+]
Status: approved, chemically balanced.
Specific form of: a 1-O-(1Z-alkenyl)-2-acyl-sn-glycero-3-phosphocholine + H2O = a 1-O-(1Z-alkenyl)-sn-glycero-3-phosphocholine + a fatty acid + H(+) (RHEA:44068)

Enzymes curated in Swiss-Prot (4 proteins, 4 organisms):
- Homo sapiens (Human): PNPLA8, Calcium-independent phospholipase A2-gamma (Q9NP80; physiological direction left-to-right; experimental; PMID:15908428)
- Mus musculus (Mouse): Pnpla8, Calcium-independent phospholipase A2-gamma (Q8K1N1; physiological direction left-to-right; by similarity)
- Oryctolagus cuniculus (Rabbit): PNPLA8, Calcium-independent phospholipase A2-gamma (Q5XTS1; physiological direction left-to-right; by similarity)
- Rattus norvegicus (Rat): Pnpla8, Calcium-independent phospholipase A2-gamma (D3ZRC4; physiological direction left-to-right; by similarity)

Literature: PMID:15908428
